Published model iRS1563: Styrene degradation
Organism: Zea mays
3 reactions and 9 genes.
The model file names no subsystems; reactions are grouped by the subsystem or pathway that their identifiers have in BiGG, VMH, KEGG or MetaCyc, so a group may be only a fragment of its pathway.

- NADH + Oxygen + H+ + 2-Hydroxyphenylacetate <=> H2O + NAD+ + Homogentisate in the cytoplasm. rxn03750, encoded by LOC100217271 and LOC100280032.
- NADPH + Oxygen + FAD + 3 H+ + Styrene <=> H2O + NADP+ + FADH2 + Styrene oxide in the cytoplasm. rxn06921, encoded by LOC541990 or LOC541990 or LOC100216831 or LOC541990 or LOC103650740 or LOC542587 or LOC103650740 or LOC542587 or LOC541990 or LOC541990 or LOC541828 or LOC541991.
- 2 H2O + Phenylacetonitrile => NH3 + Phenylacetic acid in the cytoplasm. phenylacetonitrile aminohydrolase, encoded by LOC100284200.